MNXR179539: RXN-8441

Reaction: beta-nicotinamide D-riboside (MNXM1101283) = nicotinamide (MNXM216) + beta-D-ribopyranose (MNXM732914)
Not balanced or not checked.

The same reaction in each source database:
- ModelSEED rxn30964 (RXN-8441; reac_1113): N-Ribosylnicotinamide = Nicotinamide + Ribose
